MNXR132615: reaction in the MetaNetX namespace

Reaction: cdc2k (MNXM163771) + p-cyclin (MNXM165055) = p-cyclin_cdc2 (MNXM163877)
Not balanced or not checked.

The same reaction in each source database:
- SABIO-RK 14091: p-cyclin_cdc2 = p-cyclin + cdc2k
